Organism: Saccharomyces cerevisiae S288C
EC: 2.1.1.168
Location: Mitochondrion
General function: Involved in methyltransferase activity
Specific function: Specifically methylates the uridine in position 2791 of mitochondrial 21S rRNA in the fully assembled mitochondrial large ribosomal subunit

Metabolites:
S-Adenosylhomocysteine; S-Adenosylmethionine

Gene Ontology:
Function: nucleic acid binding; catalytic activity; transferase activity; transferase activity, transferring one-carbon groups; methyltransferase activity; binding
Process: one-carbon metabolic process; methylation; rRNA metabolic process; rRNA processing; rRNA modification; metabolic process; rRNA methylation; macromolecule metabolic process; cellular metabolic process; cellular macromolecule metabolic process; RNA metabolic process; ncRNA metabolic process

References:
PMID 8840506, PMID 9169869, PMID 17322287, PMID 11867542

Protein: Ribosomal RNA methyltransferase MRM2, mitochondrial (MRM2, YGL136C, UniProt P53123); also called rRNA (uridine-2'-O-)-methyltransferase